MNXR130530: hexokinase

Reaction: UTP + D-glucose = UDP + D-glucose 6-phosphate + H(+)
Mass and charge balanced.
Compounds:
- UTP (MNXM1101474; chebi:46398), C9H11N2O15P3, charge -4, SMILES O=C1C=CN([C@@H]2O[C@H](COP(=O)([O-])OP(=O)([O-])OP(=O)([O-])[O-])[C@@H](O)[C@H]2O)C(=O)N1
- D-glucose (MNXM1364061; chebi:4167), C6H12O6, charge 0, SMILES OC[C@H]1OC(O)[C@H](O)[C@@H](O)[C@@H]1O
- UDP (MNXM1102128; chebi:58223), C9H11N2O12P2, charge -3, SMILES O=C1C=CN([C@@H]2O[C@H](COP(=O)([O-])OP(=O)([O-])[O-])[C@@H](O)[C@H]2O)C(=O)N1
- D-glucose 6-phosphate (MNXM1364111; chebi:61548), C6H11O9P, charge -2, SMILES O=P([O-])([O-])OC[C@H]1OC(O)[C@H](O)[C@@H](O)[C@@H]1O
- H(+) (MNXM1; mnx:PROTON), H, charge 1, SMILES [H+]
EC numbers: 2.7.1.1 (hexokinase); 2.7.1.2 (glucokinase)

The same reaction in each source database:
- SABIO-RK 11476: UTP + D-Glucose = UDP + Glucose 6-phosphate
- SABIO-RK 11630: UTP + D-Glucose = UDP + D-Glucose 6-phosphate
